Pathway figure: Inborn Errors of Immunity Presenting with Early-Onset Severe Atopy
Paper: Inborn Errors of Immunity Presenting with Early-Onset Severe Atopy. Nipat Chuleerarux, et al. Medicina (Kaunas). 2025 Jan;61(1). PMC11767231, F4
Text mining of the figure suggests these Homo sapiens genes: CARMIL2, WAS, WIPF1, ARPC1B, DOCK8, CD28

Caption: The cytoskeletal pathway activated via a T cell receptor contributes to actin assembly, which is necessary for regulatory T cell functioning, intracellular interactions, and NF-κB signaling
